Organism: Homo sapiens

Regulation collected from pathway and interaction resources:
- 5280914 acts on [this gene product] [Guide2Pharma; PMID 20080636]
- 73755062 acts on [this gene product] [Guide2Pharma; PMID 20080636]

Intercellular roles and location: cell surface, extracellular, plasma membrane, plasma membrane transmembrane, receptor, transmembrane

Target: GPR32
Identifier: O75388
Protein name: Probable G protein-coupled receptor 32